One subsystem of Koduru2022 - Lactococcus lactis subsp. lactis IL1403 (BioModels MODEL2210190010), a genome-scale metabolic model of Lactococcus lactis: 3 reactions and 3 genes.

- 2-Carboxy-2,5-dihydro-5-oxofuran-2-acetate → 5 Oxo 4 5 dihydrofuran 2 acetate + CO2 + H in the cytoplasm. gamma- carboxymuconolactone decarboxylase (EC 4.1.1.44), encoded by COBRAProtein131 [L178933].
- 3-Carboxy-cis,cis-muconate + H ⇌ 4-Carboxymuconolactone in the cytoplasm. 3-carboxy-cis,cis-muconate cycloisomerase (EC 5.5.1.2), encoded by COBRAProtein44 [L88187].
- 4-Carboxymuconolactone + H → 5 Oxo 4 5 dihydrofuran 2 acetate + CO2 in the cytoplasm. 4-carboxymuconolactone decarboxylase (EC 4.1.1.44), encoded by COBRAProtein132 [L35675] or COBRAProtein131 [L178933].

Genes: COBRAProtein132, COBRAProtein131, COBRAProtein44

Subsystem: Benzoate degradation